Organism: Homo sapiens

Regulation collected from pathway and interaction resources:
AR (Androgen receptor) regulates transcription of [this gene product] [HTRIdb; PMID 20610535]
Binding partners, no direction known: VAC14 [HuRI, IntAct; PMID 25416956, 29892012, 32296183]

Intercellular roles and location: intracellular

Target: CDRT4
Identifier: Q8N9R6
Protein name: CMT1A duplicated region transcript 4 protein